# Module M56.4: one-carbon metabolic process

Organism: Escherichia coli str. K-12 substr. MG1655
Source: Abasy Atlas
Method: natural decomposition of the regulatory network into locally independent modules

Genes:
- ahpC: alkyl hydroperoxide reductase, AhpC component
- ahpF: AhpF component
- b4458
- ccp
- dsbG: DsbGreduced
- fhuF: hydroxamate siderophore iron reductase
- folE: GTP cyclohydrolase I monomer
- gor: glutathione reductase (NADPH)
- grxA: reduced glutaredoxin 1
- hemF: coproporphyrinogen III oxidase
- hemH: ferrochelatase
- hmp: nitric oxide dioxygenase
- katG: hydroperoxidase I
- metA: homoserine O-succinyltransferase
- metC: MetC
- metE: cobalamin-independent homocysteine transmethylase
- metF: 5,10-methylenetetrahydrofolate reductase
- metH: cobalamin-dependent methionine synthase
- metJ: MetJ transcriptional repressor
- metK: methionine adenosyltransferase
- metR: MetR
- oxyR: OxyR DNA-binding transcriptional dual regulator
- trxC: reduced thioredoxin 2
- ychF: ribosome-binding ATPase, inhibitor of catalase activity
- yeiB: conserved inner membrane protein
- yjjZ: predicted protein

Enriched processes: one-carbon metabolic process (GO:0006730, q = 1.1e-04); heme biosynthetic process (GO:0006783, q = 4.1e-03); response to oxidative stress (GO:0006979, q = 3.4e-02); methionine biosynthetic process (GO:0009086, q = 7.3e-07); cell redox homeostasis (GO:0045454, q = 3.8e-04); tetrahydrofolate biosynthetic process (GO:0046654, q = 1.1e-02); response to nitrosative stress (GO:0051409, q = 1.6e-03)
